Text mining of the figure suggests these Homo sapiens genes: RIC1

Caption: Proposed model for the ISR/PGPR-like response induced during B. japonicum–soybean interaction. Red arrows and circles indicate the already described signaling pathway involved in AON. Green arrows and circles indicate the proposed signaling pathways arising from this research. In wt plants, rhizobia-induced CLE peptides (RIC1 and RIC2) are produced in root after NFR5-dependent symbiont perception. Then, CLE peptides are transported via xylem to shoot, where they bind to GmNARK triggering the production of the SDI, which moves back to the roots and inhibits nodule formation (red arrows and circles). A potential role for the systemic ROS production in the AON mechanism as well as in the ISR/PGPR-like response is proposed. In this sense, cytokinins play a dual role, participating in the mechanism involved in AON and in the ISR/PGPR-like response (green arrows and circles). AON, autoregulation of nodulation; CKs, cytokinins; GmNARK, Glycine max nodulation autoregulation receptor kinase; ISR, induced systemic resistance; NF, Nod factors; NFR5, Nod factor receptor 5; PGPR, plant growth-promoting rhizobacteria; ROS, reactive oxygen species; RIC, rhizobia-induced CLE peptides; SDI, shoot-derived inhibitor.
Paper: Redox Systemic Signaling and Induced Tolerance Responses During Soybean–Bradyrhizobium japonicum Interaction: Involvement of Nod Factor Receptor and Autoregulation of Nodulation. Tadeo F. Fernandez-Göbel, et al. Front Plant Sci. 2019;10:141. PMC6384266, F9
Pathway figure: Proposed model for the ISR/PGPR-like response induced during B
